Reactions of a pathway with the enzymes measured for them
1. H+ + NADPH + O2 + (-)-Limonene <-> H2O + NADP+ + (-)-trans-Carveol
2. H+ + NADPH + O2 + (-)-Limonene <-> H2O + NADP+ + Perillyl alcohol
3. H+ + NADPH + O2 + (+)-Limonene <-> H2O + NADP+ + (+)-trans-Carveol
4. NADH + H+ + O2 + (+)-Limonene <-> NAD+ + OH- + Limonene-1,2-epoxide
5. (4R,6R)-cis-Carveol <-> (-)-Carvone
6. (4S,6S)-cis-Carveol <-> (+)-(S)-Carvone
7. (1R,2R,4R)-Dihydrocarveol <-> (1R,4R)-Dihydrocarvone
8. (1R,2R,4S)-Iso-dihydrocarveol <-> (1R,4S)-Iso-dihydrocarvone
9. (1R,2S,4R)-Neo-dihydrocarveol <-> (1R,4R)-Dihydrocarvone
10. (1R,2S,4S)-Neoiso-dihydrocarveol <-> (1R,4S)-Iso-dihydrocarvone
11. (1S,2S,4R)-Iso-dihydrocarveol <-> (1S,4R)-Iso-dihydrocarvone
12. (1S,2S,4S)-Dihydrocarveol <-> (1S,4S)-Dihydrocarvone
13. (1S,2R,4R)-Neoiso-dihydrocarveol <-> (1S,4R)-Iso-dihydrocarvone
14. (1S,2R,4S)-Neo-dihydrocarveol <-> (1S,4S)-Dihydrocarvone
15. Reduced acceptor + alpha-Pinene <-> H2O + Acceptor + Myrtenol
16. H+ + O2 + alpha-Pinene <-> H2O + Pinocarveol
17. NADH + H+ + O2 + alpha-Pinene <-> NAD+ + H2O + alpha-Pinene-oxide
18. NAD+ + H2O + trans-2-Methyl-5-isopropylhexa-2,5-dienal <-> NADH + H+ + trans-2-Methyl-5-isopropylhexa-2,5-dienoic acid
19. H+ + NADPH + O2 + (4R)-Dihydrocarvone <-> H2O + NADP+ + (4R,7R)-4-Isopropenyl-7-methyl-2-oxo-oxepanone
   monocyclic monoterpene ketone monooxygenase (EC 1.14.13.105): Rhodococcus erythropolis P82679
   inhibitors (-): ATP
20. NADP+ + (-)-trans-Carveol <-> H+ + NADPH + (-)-Carvone
   With NAD(+) or NADP(+) as acceptor (EC 1.1.1): Arabidopsis thaliana At2g29150 (Q9ZW03), SAG13 (Q9ZW18); Cochlearia officinalis TR (A7DY56)
21. NAD+ + Perillyl alcohol <-> NADH + H+ + Perillyl aldehyde
22. NAD+ + (+)-trans-Carveol <-> NADH + H+ + (+)-(S)-Carvone
23. H2O + Limonene-1,2-epoxide <-> Limonene-1,2-diol
24. H+ + (-)-Carvone <-> (1R,4R)-Dihydrocarvone
25. H+ + (+)-(S)-Carvone <-> (1R,4S)-Iso-dihydrocarvone
26. (1R,4R)-Dihydrocarvone <-> (1S,4R)-Iso-dihydrocarvone
27. (1R,4R)-Dihydrocarvone <-> (4R,7R)-4-Isopropenyl-7-methyl-2-oxo-oxepanone
28. (1R,4S)-Iso-dihydrocarvone <-> (1S,4S)-Dihydrocarvone
29. (1R,4S)-Iso-dihydrocarvone <-> (4S,7R)-4-Isopropenyl-7-methyl-2-oxo-oxepanone
30. (1S,4R)-Iso-dihydrocarvone <-> (3S,6R)-6-Isopropenyl-3-methyl-2-oxo-oxepanone
31. (1S,4S)-Dihydrocarvone <-> (3S,6S)-6-Isopropenyl-3-methyl-2-oxo-oxepanone
32. O2 + Acceptor + Myrtenol <-> 2 H2O + Reduced acceptor + Myrtenal
33. Acceptor + 2-Hydroxy-4-isopropenylcyclohexane-1-carboxyl-CoA <-> Reduced acceptor + 4-Isopropenyl-2-oxy-cyclohexanecarboxyl-CoA
34. H2O + Acceptor + Myrtenal <-> Reduced acceptor + Myrtenic acid
35. Pinocarveol <-> H+ + Pinocarvone
36. alpha-Pinene-oxide <-> (Z)-2-Methyl-5-isopropylhexa-2,5-dienal
37. ATP + Coenzyme A + trans-2-Methyl-5-isopropylhexa-2,5-dienoic acid <-> Phosphate + AMP + trans-2-Methyl-5-isopropylhexa-2,5-dienoyl-CoA
38. (4R,7R)-4-Isopropenyl-7-methyl-2-oxo-oxepanone <-> (3R)-6-Hydroxy-3-isopropenyl-heptanoate
39. NAD+ + H2O + Perillyl aldehyde <-> NADH + H+ + Perillic acid
40. Limonene-1,2-diol <-> (1S,4R)-1-Hydroxy-2-oxolimonene
41. (4S,7R)-4-Isopropenyl-7-methyl-2-oxo-oxepanone <-> (3S)-6-Hydroxy-3-isopropenyl-heptanoate
42. (3S,6R)-6-Isopropenyl-3-methyl-2-oxo-oxepanone <-> (5R)-6-Hydroxy-5-isopropenyl-2-methylhexanoate
43. (3S,6S)-6-Isopropenyl-3-methyl-2-oxo-oxepanone <-> (5S)-6-Hydroxy-5-isopropenyl-2-methylhexanoate
44. H2O + 4-Isopropenyl-2-oxy-cyclohexanecarboxyl-CoA <-> 3-Isopropenylpimelyl-CoA
45. NAD+ + H2O + (Z)-2-Methyl-5-isopropylhexa-2,5-dienal <-> NADH + H+ + cis-2-Methyl-5-isopropylhexa-2,5-dienoic acid
46. H2O + trans-2-Methyl-5-isopropylhexa-2,5-dienoyl-CoA <-> 3-Hydroxy-2,6-dimethyl-5-methylene-heptanoyl-CoA
47. (3R)-6-Hydroxy-3-isopropenyl-heptanoate <-> (3R)-3-Isopropenyl-6-oxoheptanoate
48. ATP + Coenzyme A + Perillic acid <-> ADP + Phosphate + H2O + Perillyl-CoA
49. ATP + Coenzyme A + Perillic acid <-> H2O + Diphosphate + AMP + Perillyl-CoA
50. H+ + NADPH + O2 + (1S,4R)-1-Hydroxy-2-oxolimonene <-> OH- + NADP+ + (3R)-3-Isopropenyl-6-oxoheptanoate
51. (3S)-6-Hydroxy-3-isopropenyl-heptanoate <-> (3S)-3-Isopropenyl-6-oxoheptanoate
52. ATP + Coenzyme A + cis-2-Methyl-5-isopropylhexa-2,5-dienoic acid <-> Phosphate + AMP + cis-2-Methyl-5-isopropylhexa-2,5-dienoyl-CoA
53. NAD+ + 3-Hydroxy-2,6-dimethyl-5-methylene-heptanoyl-CoA <-> NADH + H+ + 2,6-Dimethyl-5-methylene-3-oxo-heptanoyl-CoA
54. ATP + Coenzyme A + (3R)-3-Isopropenyl-6-oxoheptanoate <-> ADP + Phosphate + H2O + (3R)-3-Isopropenyl-6-oxoheptanoyl-CoA
55. ATP + Coenzyme A + (3R)-3-Isopropenyl-6-oxoheptanoate <-> H2O + Diphosphate + AMP + (3R)-3-Isopropenyl-6-oxoheptanoyl-CoA
56. H2O + Perillyl-CoA <-> 2-Hydroxy-4-isopropenylcyclohexane-1-carboxyl-CoA
57. (3S)-3-Isopropenyl-6-oxoheptanoate <-> (3S)-3-Isopropenyl-6-oxoheptanoyl-CoA
58. H2O + cis-2-Methyl-5-isopropylhexa-2,5-dienoyl-CoA <-> 3-Hydroxy-2,6-dimethyl-5-methylene-heptanoyl-CoA
59. Coenzyme A + 2,6-Dimethyl-5-methylene-3-oxo-heptanoyl-CoA <-> Propanoyl-CoA + 3-Isopropylbut-3-enoyl-CoA
60. H2O + 3-Isopropylbut-3-enoyl-CoA <-> Coenzyme A + 3-Isopropylbut-3-enoic acid

Pathway: Limonene and pinene degradation (SABIO-RK).
Class: Metabolism of Terpenoids and Polyketides